Left side:
- (E)-hexadec-2-enoate (outside): CHEBI:72745; formula C16H29O2, charge -1; SMILES CCCCCCCCCCCCC/C=C/C(=O)[O-]
- ATP [ATP(4−)] (inside): CHEBI:30616; formula C10H12N5O13P3, charge -4; SMILES Nc1ncnc2c1ncn2[C@@H]1O[C@H](COP(=O)([O-])OP(=O)([O-])OP(=O)([O-])[O-])[C@@H](O)[C@H]1O
- CoA [coenzyme A(4−)] (inside): CHEBI:57287; formula C21H32N7O16P3S, charge -4; SMILES CC(C)(COP(=O)([O-])OP(=O)([O-])OC[C@H]1O[C@@H](n2cnc3c(N)ncnc32)[C@H](O)[C@@H]1OP(=O)([O-])[O-])[C@@H](O)C(=O)NCCC(=O)NCCS
- H(+) [hydron] (outside): CHEBI:15378; formula H, charge 1; SMILES [H+]
Right side:
- (2E)-hexadecenoyl-CoA [(E)-hexadec-2-enoyl-CoA(4−)] (inside): CHEBI:61526; formula C37H60N7O17P3S, charge -4; SMILES CCCCCCCCCCCCC/C=C/C(=O)SCCNC(=O)CCNC(=O)[C@H](O)C(C)(C)COP(=O)([O-])OP(=O)([O-])OC[C@H]1O[C@@H](n2cnc3c(N)ncnc32)[C@H](O)[C@@H]1OP(=O)([O-])[O-]
- AMP [adenosine 5'-monophosphate(2−)] (inside): CHEBI:456215; formula C10H12N5O7P, charge -2; SMILES Nc1ncnc2c1ncn2[C@@H]1O[C@H](COP(=O)([O-])[O-])[C@@H](O)[C@H]1O
- diphosphate [diphosphate(3−)] (inside): CHEBI:33019; formula HO7P2, charge -3; SMILES O=P([O-])([O-])OP(=O)([O-])O
- H(+) [hydron] (inside): CHEBI:15378; formula H, charge 1; SMILES [H+]
Reaction SMILES (left to right): CCCCCCCCCCCCC/C=C/C(=O)[O-].NC1=NC=NC2=C1N=CN2[C@@H]1O[C@H](COP(=O)([O-])OP(=O)([O-])OP(=O)([O-])[O-])[C@@H](O)[C@H]1O.CC(C)(COP(=O)([O-])OP(=O)([O-])OC[C@H]1O[C@@H](N2C=NC3=C2N=CN=C3N)[C@H](O)[C@@H]1OP(=O)([O-])[O-])[C@@H](O)C(=O)NCCC(=O)NCCS.[H+]>>CCCCCCCCCCCCC/C=C/C(=O)SCCNC(=O)CCNC(=O)[C@H](O)C(C)(C)COP(=O)([O-])OP(=O)([O-])OC[C@H]1O[C@@H](N2C=NC3=C2N=CN=C3N)[C@H](O)[C@@H]1OP(=O)([O-])[O-].NC1=NC=NC2=C1N=CN2[C@@H]1O[C@H](COP(=O)([O-])[O-])[C@@H](O)[C@H]1O.O=P([O-])([O-])OP(=O)([O-])O.[H+]
Status: approved, transport across a membrane, chemically balanced.

These participants make up RHEA:51856: (E)-hexadec-2-enoate(out) + ATP(in) + CoA(in) + H(+)(out) = (2E)-hexadecenoyl-CoA(in) + AMP(in) + diphosphate(in) + H(+)(in)
Specific form of: a fatty acid(out) + ATP(in) + CoA(in) + H(+)(out) = a fatty acyl-CoA(in) + AMP(in) + diphosphate(in) + H(+)(in) (RHEA:51580)
